Oxidative phosphorylation in Octopus vulgaris (Common octopus)

Class: Energy metabolism

Member: Cytochrome c oxidase subunit 1, gene COI, UniProt Q9G6J1, EC 7.1.1.9
  4 Fe(II)-[cytochrome c] + O2 + 8 H(+)(in) => 4 Fe(III)-[cytochrome c] + 2 H2O + 4 H(+)(out) [RHEA:11436]
  Cofactors: heme, Cu cation
  Location: Mitochondrion inner membrane; Multi-pass membrane protein
  Evidence for the pathway: by similarity
